# Transferred to 1.14.14.119
EC 1.14.13.177
Class: Oxidoreductases > Acting on paired donors, with incorporation or reduction of molecular oxygen > With NADH or NADPH as one donor, and incorporation of one atom of oxygen into the other donor

[Reactions in KEGG]
  Fumitremorgin C + 2 [Reduced NADPH---hemoprotein reductase] + 2 Oxygen <=> 12alpha,13alpha-Dihydroxyfumitremorgin C + 2 [Oxidized NADPH---hemoprotein reductase] + 2 H2O (R10414)

[Comment]
  Transferred entry: fumitremorgin C monooxygenase. Now EC 1.14.14.119, fumitremorgin C monooxygenase

[History]
  EC 1.14.13.177 created 2013, deleted 2018
